# hsa-miR-641

Organism: Homo sapiens
Source: DIANA-TarBase

Experimentally supported targets (78):
ABI1, ARHGAP11A, ARPC3, ATP2A2, ATXN7L3B, AZIN1, BACE1, BIRC3, C5orf15, CA12, CAMK4, CBX5, CDH1, CWC25, DENND5B, DTX3L, DYNLL2, ENTPD1, ERO1A, ETF1, FBXO48, FNDC3A, GNG12, HELB, HERPUD1,
HIPK3, HSPA2, HYOU1, ICAM1, IRAK4, ISG20L2, LRRC58, MAP1A, MAT2A, METTL4, MNX1, MON2, MRPS15, MXI1, MYO5A, NDFIP2, NIPSNAP3A, NPAS3, NRDC, NTAQ1, PCMTD2, PDHX, PDS5B, PEX2, PLK2,
PNMA1, PRMT2IP, RARS1, RBM28, RPL23A, RSBN1L, SLC38A2, SLCO5A1, SMARCA2, SOX6, STK4, TBC1D15, TGIF1, TGIF2, TM4SF1, TMED5, TMEM170A, TMOD3, TOB1, TRIM33, TRMO, WDR82, WEE1, YBX2, YWHAB,
ZDHHC15, ZNF585A, ZNHIT6
